PUFA metabolism pathway analysis
Differential Metabolomic Analysis of Liver Tissues from Rat Models of Parenteral Nutrition-Associated Liver Disease. Songlin Wan, et al. Biomed Res Int. 2020;2020:9156359. PMC7115143, Figure 5

PUFA metabolism pathway analysis. The red and blue colors depict fatty acids showing a significant increase and decrease, respectively, in the PN group.
